Organism: Homo sapiens
Source: CORUM
Cell line: HEK293 cells
Purification: coimmunoprecipitation
Reference: PMID 31881079

Subunits (2):
- IPO11 (importin 11): Importin-11
- RAN (RAN, member RAS oncogene family): GTP-binding nuclear protein Ran

Complex: IPO11-RAN complex
The import receptor IPO11 binds catenin beta only in the absence of RanGTP, i.e. in the cytoplasm, and release it upon interaction with RanGTP which should happen in the nucleus where the RanGTP concentration is predicted to be high.
Synonyms: RANBP11-RanGTP complex
Functions: nucleus; cytoplasm; protein import into nucleus
Disease: IPO11 knockout decreased colony formation of colorectal cancers (CRC) cell lines and decreased proliferation of patient-derived CRC organoids.
